Pathway figure: PPARs play a central role in regulating podocyte homeostasis
Paper: Roles of the peroxisome proliferator-activated receptors (PPARs) in the pathogenesis of diabetic kidney disease (DKD). Zhi Zheng, et al. Cell Death Discov. 2026;12(NA). PMC13183893, F2
Possible Homo sapiens genes, matched automatically to the figure's text: MIR27A, NCOA3, TRIM63, PPARA, CTNNB1, SOD2, FYN

Caption: Protective Pathways (Right): NCOA3 suppresses the transcription of Fyn in a PPARγ-dependent manner, thereby promoting podocyte autophagy. PPARγ enhances antioxidant capacity through the Klotho-Forkhead Transcription Factor O1 (FoxO1) axis; meanwhile, PEDF and Perilipin 2 exert anti-apoptotic effects via PPARγ. As a key molecule downstream of AdipoRs, PPARα maintains metabolic homeostasis through the AMPK pathway. Damaging Pathways (Left): miR-27a activates β-catenin via PPARγ, inducing EMT and podocyte apoptosis. Additionally, Trim63 mediates the ubiquitination of PPARα, resulting in FAO deficiency and mitochondrial dysfunction. PPARs Peroxisome proliferator-activated receptors, PPARγ peroxisome proliferator-activated receptor gamma, PPARα peroxisome proliferator-activated receptor α, SOD2 superoxide dismutase 2, NCOA3 nuclear receptor coactivator 3, PEDF pigment epithelium-derived factor, LKB1 liver kinase B1, AMPK adenosine monophosphate-activated protein kinase, EMT epithelial-mesenchymal transition, FAO fatty acid oxidation, AdipoRs adiponectin receptors; (Created by Biorender.com)
